GSK3B (Homo sapiens): relations recorded in Comparative Toxicogenomics Database
Gene-to-gene relations here were derived automatically, often by joining two papers through a shared chemical. They need not mean that one gene acts on the other.

GSK3B catalyses a step that precedes the step catalysed by GSTA1 [PMID 8886613, 9084911, 15946636, 25246272]; GSTA2 [PMID 9084911, 9877184, 15946636, 25246272]; GSTA4 [PMID 14727915, 25246272]; GSTM1 [PMID 6095330, 7826396, 8886613, 9084911, 9545290, 10973735 and 1 more]; GSTM2 [PMID 8924604, 10858281, 25246272]; GSTM3 [PMID 9545290, 25246272]; GSTP1 [PMID 7826396, 8886613, 9877184, 25246272]; GSTT1 [PMID 14727918, 25246272]; GSTZ1 [PMID 1846734, 25246272]; MPO [PMID 25246272].
GSK3B changes the state of ABCC1 [PMID 15579473, 25246272]; ACHE [PMID 22944069]; AKR1B1 [PMID 11306073, 25246272]; ALB [PMID 23791970, 25246272]; AS3MT [PMID 22955273, 25246272, 25349987]; ATF4 [PMID 24515801, 25246272]; BID [PMID 16219905, 25246272]; CASP3 [PMID 12140745, 18594523, 24036456, 25246272, 30302821]; CASP7 [PMID 24515801, 25246272]; CASP8 [PMID 24515801, 25246272]; CCL2 [PMID 10919993, 25246272]; CCL5 [PMID 10919993, 25246272]; CTNNB1 [PMID 8666229, 9065402, 9233789, 9312064, 9482734, 9990852 and 126 more]; CXCL8 [PMID 10919993, 20457211, 25246272]; CYP3A4 [PMID 18206979, 25246272]; GAPDH [PMID 21827172, 25246272]; GSTA1 [PMID 12147362, 25246272]; GSTA3 [PMID 15454730, 15595823, 25246272]; GSTM1 [PMID 22085405, 25246272]; GSTZ1 [PMID 9396740, 11327815, 12852784, 15173170, 25246272]; HRAS [PMID 9345283, 22494971, 25246272, 30413483]; IFNG [PMID 17079650, 18214930, 25246272]; IL10 [PMID 18214930, 25246272]; IL13 [PMID 17079650, 18214930, 25246272]; IL4 [PMID 18214930, 25246272].
GSK3B changes the state of IL6 [PMID 17079650, 25246272]; MMP2 [PMID 15147517, 25246272]; MMP9 [PMID 15147517, 17015178, 25246272]; MYC [PMID 1651323, 8386367, 10551811, 10706881, 10713166, 10866684 and 119 more]; NFKB1 [PMID 17640567, 25246272]; NFKBIA [PMID 24085292]; PARP1 [PMID 14660655, 16112521, 24036456, 24515801, 25246272, 26887594]; PTK2 [PMID 12140745, 14660655, 17640567, 18594523, 21300145, 25246272 and 1 more]; RELA [PMID 15280197, 15465828, 16046471, 16148147, 16407239, 17640567 and 14 more]; RNF144B [PMID 29724995]; SIRT1 [PMID 25246272]; SOD1 [PMID 25246272, 31162603]; TCF4 [PMID 19429245]; TNF [PMID 17079650, 25246272]; TP53 [PMID 9315650, 9571186, 9620776, 10733583, 11007451, 11585729 and 8 more].
GSK3B controls consumption of chelidonine [PMID 25246272]; ethanol [PMID 25246272].
GSK3B controls expression of ABCC1 [PMID 25273023]; ACHE [PMID 22944069, 33930485]; BAX [PMID 20540935]; CASP3 [PMID 20540935]; CASP9 [PMID 20540935]; CCNB1 [PMID 20540935]; CCND1 [PMID 20540935, 28720477]; CCNE1 [PMID 20540935]; CDK2 [PMID 20540935]; CDK4 [PMID 20540935]; CDKN1A [PMID 21278055, 34624459]; CSNK1A1 [PMID 28720477]; CTNNB1 [PMID 28720477, 31715269]; FTH1 [PMID 23829535]; GDF15 [PMID 17257745, 18058799, 20110283]; GLI1 [PMID 28720477]; HMOX1 [PMID 25246272]; HSPA1A; LGALS3 [PMID 21821001]; MYC [PMID 28720477]; PARP1 [PMID 23164673]; RELA [PMID 23164673]; SNAI1 [PMID 22416070].
GSK3B controls production of NAD [PMID 25246272]; NADP [PMID 25246272]; glutathione [PMID 25246272].
GSK3B has its expression controlled by ARRB2 [PMID 20457218]; CHRNA7 [PMID 21715663]; CHRNB2 [PMID 21715663]; FGF2 [PMID 37664457]; IL1B; INS; MFGE8; NEAT1 [PMID 30291867]; NOG [PMID 27188386].
GSK3B has its state changed by ABCB1 [PMID 25728017, 28903495]; ADIPOQ [PMID 19081562, 26990689]; AKR1C3 [PMID 19010312, 20036328, 26990689]; AKT1 [PMID 7980435, 8524413, 8985174, 9478990, 9582355, 9712142 and 361 more]; ALAD [PMID 16341691, 19515364, 20510440, 28903495, 30025905, 30081045]; ALDH2 [PMID 19429258, 28212632, 28903495]; AS3MT [PMID 35226250]; ATM [PMID 30296409]; BACH1 [PMID 28903495, 36096218]; BMP15 [PMID 22366471, 26990689]; BMP2 [PMID 23313114, 26990689]; CAT [PMID 22884995]; CGA [PMID 19501113, 20378682, 22451503, 26990689]; CGB3 [PMID 8263139, 18191855, 19368227, 20130263, 22429990, 22461451 and 2 more]; CGB5 [PMID 8263139, 18191855, 19368227, 20130263, 22429990, 22461451 and 2 more]; CGB8 [PMID 8263139, 18191855, 19368227, 20130263, 22429990, 22461451 and 2 more]; CHRNA7 [PMID 21715663]; CHRNB2 [PMID 21715663]; COMT [PMID 15288375, 26990689]; CYP19A1 [PMID 9435150, 16024248, 16030167, 16054388, 16569475, 21259292 and 4 more]; CYP1A1 [PMID 26990689, 31374317]; CYP27A1 [PMID 8443234, 8496670, 9215552, 9660774, 11408283, 11714861 and 9 more]; CYP2A13 [PMID 26084420]; CYP2C19 [PMID 9714305, 26990689]; CYP7A1 [PMID 28275691].
GSK3B has its state changed by DEFA1; DEFA1B; DKK1 [PMID 26420483]; ERBB2 [PMID 20453058]; ESR1 [PMID 16061840, 26990689]; ESRRA [PMID 20351196, 26990689]; FAM83A; FGF8 [PMID 26990689]; FGF9 [PMID 22798350, 26990689]; FSHB [PMID 8263139, 17028438, 18535249, 19081562, 19501113, 22067323 and 12 more]; GCLM [PMID 25728017, 28903495]; GDF9 [PMID 22366471, 26990689]; GSDMD [PMID 34920032]; GSTT1 [PMID 25728017, 28903495]; HDAC6 [PMID 22552774]; HECTD4 [PMID 28212632, 28903495]; HSD17B1 [PMID 16054388, 18855374, 26990689]; HSD17B12 [PMID 16166196, 17280614, 17641292, 26990689]; HSD17B2 [PMID 16054388, 26990689]; HSD17B4 [PMID 16054388, 26990689]; HSD17B7 [PMID 16054388, 26990689]; IGF1 [PMID 17656051, 19081562, 20064577, 21239528, 21315524, 22798350 and 4 more]; IGF2 [PMID 24055520, 26990689]; IGF2BP2 [PMID 35226250]; IL1B.
GSK3B has its state changed by ILK [PMID 9736715, 12629168, 15207235, 16799642, 17107957, 17182785 and 4 more]; INS [PMID 28984034, 34920032]; LHB [PMID 8263139, 19394185, 23433069, 26990689]; METTL14 [PMID 35226250]; MIR138-1 [PMID 26084420]; MT2A [PMID 22005883, 28903495]; MYL2 [PMID 28212632, 28903495]; NAMPT [PMID 23315983, 26990689]; NUS1 [PMID 33812996]; OGT [PMID 23029544]; PARK7 [PMID 28245986]; PARP1 [PMID 25536389]; PIK3CA [PMID 19196980]; PKM [PMID 17908691]; PPP2CA [PMID 28548306]; PRKAA1 [PMID 33812996]; PRL [PMID 2943108, 12650681, 26990689]; PTEN [PMID 20453058]; RBP4 [PMID 31228551]; SLC11A2 [PMID 25483413, 28903495]; SLC4A7 [PMID 17687451, 28903495]; SOD1 [PMID 22884995]; SOD2 [PMID 22884995]; STAR [PMID 12368294, 15863358, 33131013]; STIM1 [PMID 24953315, 28903495].
GSK3B has its state changed by SULT1E1 [PMID 26990689]; TGFB1 [PMID 18635743, 26990689]; TMED3; TNF [PMID 16030167, 26990689]; TRIM26; TRPC1 [PMID 24953315, 28903495]; VDR [PMID 19515364, 20692022, 23433214, 28903495]; WNT1 [PMID 10421629, 17318175, 17529994, 17569865, 18339531, 19107203 and 5 more]; YWHAH [PMID 33131013].
GSK3B is affected by (+)-Tetrandrine [PMID 25266202]; (-)-epigallocatechin 3-gallate [PMID 16968065, 22079256]; (-)-gambogic acid [PMID 19433130]; 1-chloro-2,4-dinitrobenzene [PMID 17374397, 28219650]; 17beta-estradiol [PMID 15845746, 16076840, 22574217, 26990689]; 2,2',4,4',5,5'-hexachlorobiphenyl [PMID 20394812]; 2,3,7,8-tetrachlorodibenzodioxine [PMID 11007951, 18996433, 24231000, 27312872, 33387578]; 2-(2-amino-3-methoxyphenyl)chromen-4-one [PMID 20696143]; 2-deoxy-D-glucose [PMID 25246272]; 2-methylcholine [PMID 21179406]; 27-Hydroxycholesterol [PMID 33131013]; 3,3'-diindolylmethane [PMID 22290291]; 3-methyladenine [PMID 30362509]; 4,4'-sulfonyldiphenol [PMID 31601247]; 4-(N-nitrosomethylamino)-1-(3-pyridyl)butan-1-one [PMID 12511591]; 4-hydroxynon-2-enal [PMID 12419474, 24825450]; 4-hydroxyphenyl retinamide [PMID 25246272]; 6-aminonicotinamide [PMID 25246272]; 6-bromoindirubin-3'-oxime [PMID 17991738, 18624906, 19727391, 22975441, 28414160]; 6-chloro-2,3,4,9-tetrahydro-1H-carbazole-1-carboxamide [PMID 25536389]; AH23848 [PMID 19407222]; ATP [PMID 31228551]; Antrocin [PMID 21158420]; Arsenic [PMID 22552367, 29107899, 30890376]; Arsenic Trioxide [PMID 21278055, 22521957, 23949314, 25246272, 25416439, 26966376 and 3 more].
GSK3B is affected by Bardoxolone methyl [PMID 25246272]; Bisphenol B [PMID 34186270]; Butylbenzyl phthalate [PMID 22552774]; Butylparaben [PMID 29319206]; CH-223191 [PMID 34424684]; CHIR 99021 [PMID 27752740, 34687144]; Chitosamine [PMID 33812996]; Cinobufagin [PMID 23164673]; Copper [PMID 19122148, 20931265, 20971185]; Cryptotanshinone [PMID 30208247]; DDE [PMID 25386960]; DDT [PMID 24968063]; Delta(9)-tetrahydrocannabinol [PMID 29691375]; Dictamnine [PMID 30266538, 34861243]; Didymin [PMID 30928401]; FR900359 [PMID 37730182]; GSK690693 [PMID 31962201]; Glucosamine [PMID 33812996]; Glucose [PMID 21031461, 23690508, 23954465, 26054749, 31483951, 35385194]; Glutathione ethyl ester [PMID 25246272]; KT 5823 [PMID 12534346]; KU-55933 [PMID 20053781]; L-BMAA [PMID 23688553, 25769802, 30090328, 30476904]; LY294002 [PMID 14750165, 15753396, 15942663, 16179367, 17513037, 19661225 and 14 more]; Lithium [PMID 10998351, 14534419, 15475000, 16288908, 17849503, 17921520 and 6 more].
GSK3B is affected by N-[2-(4-bromocinnamylamino)ethyl]isoquinoline-5-sulfonamide [PMID 21229324]; N-acetyl-L-cysteine [PMID 24968063, 25246272, 33131013, 33930485]; N-acetylsphingosine [PMID 21821001, 24420784]; N-benzyloxycarbonyl-L-leucyl-L-leucyl-L-leucinal [PMID 24085292, 26990689, 30703377]; N-methyl-4-phenylpyridinium [PMID 28484287, 30302821, 30965670]; NAD [PMID 25536389]; Nicotine [PMID 12511591]; PNU-282987 [PMID 21715663]; Plantamajoside [PMID 35350904]; Radon [PMID 32949624]; Resveratrol [PMID 14750165, 17868649, 19620254, 19665018, 20090934, 20133117 and 11 more]; Ro 31-8220 [PMID 10998351]; Rosiglitazone [PMID 19566839, 25796170, 30362509, 31270305]; SB 203580 [PMID 10998351, 19814765]; SB 415286 [PMID 31563592]; Salinomycin [PMID 19682730]; Selenium [PMID 17339365, 19244175]; Silver [PMID 27593553]; TDZD-8 [PMID 15950778, 22785175, 23085120, 24824809]; U0126 [PMID 21278055, 25246272]; Vitamin E [PMID 19244175]; XAV939 [PMID 32112862]; Zinc deficiency [PMID 17513037]; [6]-Shogaol [PMID 27645308]; acetylsalicylic acid [PMID 11593435, 19966835].
GSK3B is affected by adenosine [PMID 34070360]; aflatoxin B1 [PMID 26084420, 27153756]; all-trans-retinoic acid [PMID 15498508, 16288212, 20530235, 25614230, 33167477]; alsterpaullone [PMID 12534346, 16055726]; amiodarone [PMID 26515726, 26650936]; andrographolide [PMID 35917943]; aristolochic acid A [PMID 33212167]; arsenite(3-) [PMID 18242949]; aspartame [PMID 33992720]; atrazine [PMID 22378314]; avobenzone [PMID 29981360]; baicalein [PMID 22820424, 34624459, 36988316]; belinostat [PMID 23671600]; benzo[a]pyrene [PMID 30157460, 30659931]; benzo[a]pyrene diol epoxide I [PMID 19150397, 20382639]; berberine [PMID 23954465]; betulin [PMID 33181113]; betulinic acid [PMID 33181113]; bis(2-ethylhexyl) phthalate [PMID 29669060, 30944277, 33484791]; bisphenol A [PMID 26923231, 31601247, 34186270, 36232920]; bleomycin A2 [PMID 19429264]; bortezomib [PMID 16118318, 24085292]; brazilein [PMID 23948132]; cadmium atom [PMID 19126599, 22884995, 36321828]; cadmium dichloride [PMID 24057571, 25118938, 26026611, 27377441, 28527916, 33129824].
GSK3B is affected by caffeine [PMID 21229324]; cannabidiol [PMID 28025562, 30096889]; capsaicin [PMID 20110283]; capsazepine [PMID 28025562]; carbamazepine [PMID 24752500]; carboxy-PTIO [PMID 35985571]; celastrol [PMID 31715269]; celecoxib [PMID 17257745]; chlorpyrifos [PMID 33930485, 34424684]; cholesterol [PMID 28275691]; cisplatin [PMID 21151649, 21603599, 21821001, 27594783, 34687144]; clozapine [PMID 19440698]; cobalt dichloride [PMID 25125499]; copper(II) sulfate [PMID 19549813]; cordycepin [PMID 34070360]; coumarin [PMID 35688186]; crocidolite asbestos [PMID 17191120, 29523930]; curcumin [PMID 18006147, 18790744, 19573523, 25963729, 27645308]; cycloheximide [PMID 11007951]; cyclosporin A [PMID 22147139, 22416070, 25562108]; deguelin [PMID 19336726, 21472727]; desferrioxamine B [PMID 25246272]; diallyl disulfide [PMID 23663050]; diallyl trisulfide [PMID 23663050, 29626521]; dibutyl phthalate [PMID 22552774].
GSK3B is affected by diclofenac [PMID 24752500]; dioxygen [PMID 24658657, 30266538, 33181113, 34648812, 36940862]; disodium selenite [PMID 18175754]; dizocilpine maleate [PMID 31563592]; dorsomorphin [PMID 19620254, 22062806, 27188386]; doxorubicin [PMID 17339365]; entinostat [PMID 26272509, 27188386]; enzacamene [PMID 30597193]; erlotinib hydrochloride [PMID 30136359]; estrogen [PMID 29724995]; ethanol [PMID 19332462, 22459179, 26014148, 26220687, 28962519]; ethosuximide; ethyl methanesulfonate [PMID 23649840]; eugenol [PMID 17374397]; excitatory amino acid agonist [PMID 24675465]; famotidine [PMID 31563592]; fipronil [PMID 21296133]; fisetin [PMID 31606474]; fluoride salt [PMID 30890376, 34227456]; formaldehyde [PMID 23649840]; fulvestrant [PMID 31601247]; gefitinib [PMID 30136359]; gemcitabine [PMID 16570353]; gingerol [PMID 27645308]; ginsenoside Rg2 [PMID 22062806].
GSK3B is affected by glycidyl methacrylate [PMID 36641056]; hexadecanoic acid [PMID 30362509]; hydrogen peroxide [PMID 20302854, 21179406, 23352507, 30296409, 31173752, 34047419]; hydroquinone [PMID 28886972]; icariside II [PMID 25119583]; imatinib methanesulfonate [PMID 35182693]; indirubin-3'-monoxime [PMID 12534346]; isoorientin [PMID 34019859]; isovitexin 8-C-beta-glucoside [PMID 29849451]; ivermectin [PMID 32959892]; kahweol [PMID 27424123, 30205135]; kenpaullone [PMID 12534346, 18624906, 21111724, 21296133, 22975441]; lead(0) [PMID 28903495]; liraglutide [PMID 31173752]; lithium chloride [PMID 12813129, 15247282, 15364539, 15585669, 16055726, 17210701 and 45 more]; loliolide [PMID 31601058]; lonafarnib [PMID 16118318]; lovastatin [PMID 17234346]; lysophosphatidylethanolamine analog [PMID 25125499]; magnesium atom [PMID 10998351]; maleate [PMID 21976531]; menadione [PMID 31238027]; metformin [PMID 21054339, 26835874, 30928401, 33651899, 33838154, 34432352 and 1 more]; methamphetamine [PMID 31270305, 35863504]; methotrexate [PMID 19727391].
GSK3B is affected by methyl methanesulfonate [PMID 23649840]; methylmercury chloride [PMID 20061341, 28001369]; microcystin-LR [PMID 20421190, 28984034, 32073747, 34432352, 36115647]; mifepristone [PMID 16882987]; mitomycin C [PMID 34624459]; mono(2-ethylhexyl) phthalate [PMID 31228551, 37364752]; monodansylcadaverine [PMID 16170020]; mycophenolic acid [PMID 20302854]; nickel dichloride [PMID 21837363, 25614230]; nickel sulfate [PMID 17374397]; niclosamide [PMID 22576131, 30143678, 35115509]; nimesulide [PMID 16331303]; ochratoxin A [PMID 25002221]; okadaic acid [PMID 21715663, 23292070, 26836014]; olanzapine [PMID 19440698, 31563592]; oleic acid [PMID 25536389]; omethoate [PMID 31574243]; organometallic compound [PMID 17210701]; ozone [PMID 35430440]; p-Coumaric acid [PMID 34342938]; p-coumaric acid [PMID 34342938]; paclitaxel [PMID 19426673, 34648812]; paraquat [PMID 24634145, 28414160, 30205152]; parecoxib [PMID 35917206]; phenethyl isothiocyanate [PMID 25246272].
GSK3B is affected by phloretin [PMID 16968061]; phloroglucinol [PMID 23178381]; pioglitazone [PMID 32589349]; polychlorobiphenyl [PMID 24361488]; potassium chromate [PMID 22079256]; proanthocyanidin [PMID 37551626]; procyanidin B1 [PMID 34342938]; procyanidin B2 [PMID 21505870]; progesterone [PMID 16882987]; prostaglandin E2 [PMID 18395713, 20578217, 30208247]; quercetin [PMID 16968061, 16968065, 23727915, 25380086, 35688186]; quinacrine [PMID 28720477]; rotenone [PMID 25433145, 28245986, 33512557, 36048341]; rubimaillin [PMID 23466342]; ruthenium atom [PMID 17210701]; ruthenium molecular entity [PMID 16858717, 17210701]; sclareol [PMID 33164868]; serotonin [PMID 20190034]; sesquiterpene [PMID 30672058]; silicon dioxide [PMID 24831964, 36223831]; simvastatin [PMID 19461118]; sirolimus [PMID 15753396]; sodium arsenite [PMID 12529330, 12614848, 16054901, 17849503, 20043101, 22859221 and 8 more]; sorafenib [PMID 17991738, 25416439]; sphingosine 1-phosphate [PMID 25769802].
GSK3B is affected by sulindac [PMID 11593435]; tacrolimus hydrate [PMID 22416070]; talmapimod [PMID 33131013]; tamibarotene [PMID 15498508]; tamoxifen [PMID 22046442, 23921149, 34463000]; tanespimycin [PMID 20090934]; taurine [PMID 30362509]; temozolomide [PMID 31758290]; tert-butyl hydroperoxide [PMID 15336504, 29128606]; testosterone [PMID 20843997, 21880219]; testosterone enanthate [PMID 17440010]; thiosemicarbazone [PMID 19122148, 20931265]; thymoquinone [PMID 32112862]; tideglusib [PMID 30965670]; trichloroethene [PMID 34233590]; troglitazone [PMID 20540935]; urethane [PMID 28818685]; valproic acid [PMID 19101580, 19328817, 19359144, 19440698, 25979313, 26272509 and 1 more]; vanillic acid [PMID 33651899]; wogonin [PMID 23872260]; wortmannin [PMID 12614848, 16076840, 17513037, 20090934, 23178381, 24085292 and 2 more].
GSK3B is in a complex with AKT1; ATF3; CEBPB; CTNNB1 [PMID 10906131, 11157977, 11818547]; ESR1; IRS1; MAPK1; MAPK3; NFKBIA; SIRT1; TNFRSF10B; TP53; YWHAH.